Nudt2 (MGI:MGI:1913651)
Organism: Mus musculus
Type: Gene Ontology causal activity model

Other statements:
- Nudt2 (located in mitochondrion) [high throughput direct assay: PMID 18614015]